Caption: Mechanism of human umbilical cord mesenchymal stem cells action via the sirtuin 1 pathway common to kidney and liver. SIRT1: Sirtuin 1; hUC-MSCs: Human umbilical cord mesenchymal stem cells
Paper: Role of human umbilical cord mesenchymal stem cells in diabetic kidney disease. Yan Liu, et al. World J Stem Cells. 2025 Nov 26;17(11). PMC12679249, F1
Pathway figure: Human umbilical cord mesenchymal stem cells action via the sirtuin 1 pathway common to kidney and liver
